Organism: Vibrio cholerae serotype O1 (strain ATCC 39315 / El Tor Inaba N16961)

Member: Formate--tetrahydrofolate ligase, gene fhs (VC_A0614), UniProt Q9KLX7, EC 6.3.4.3
  (6S)-5,6,7,8-tetrahydrofolate + formate + ATP = (6R)-10-formyltetrahydrofolate + ADP + phosphate [RHEA:20221]
  Evidence for the pathway: by sequence model
Member: Bifunctional protein FolD, gene folD (VC_1942), UniProt Q9KQQ6, EC 1.5.1.5, 3.5.4.9
  (6R)-5,10-methylene-5,6,7,8-tetrahydrofolate + NADP(+) = (6R)-5,10-methenyltetrahydrofolate + NADPH [RHEA:22812]
  (6R)-5,10-methenyltetrahydrofolate + H2O = (6R)-10-formyltetrahydrofolate + H(+) [RHEA:23700]
  Function: Catalyzes the oxidation of 5,10-methylenetetrahydrofolate to 5,10-methenyltetrahydrofolate and then the hydrolysis of 5,10-methenyltetrahydrofolate to 10-formyltetrahydrofolate.
  Evidence for the pathway: by sequence model
Member: Serine hydroxymethyltransferase 1, gene glyA1 (VC_0941), UniProt Q9KTG1, EC 2.1.2.1
  (6R)-5,10-methylene-5,6,7,8-tetrahydrofolate + glycine + H2O = (6S)-5,6,7,8-tetrahydrofolate + L-serine [RHEA:15481]
  Cofactors: pyridoxal 5'-phosphate
  Location: Cytoplasm
  Evidence for the pathway: by sequence model
Member: Serine hydroxymethyltransferase 2, gene glyA2 (VC_A0278), UniProt Q9KMP4, EC 2.1.2.1
  (6R)-5,10-methylene-5,6,7,8-tetrahydrofolate + glycine + H2O = (6S)-5,6,7,8-tetrahydrofolate + L-serine [RHEA:15481]
  Cofactors: pyridoxal 5'-phosphate
  Location: Cytoplasm
  Function: Catalyzes the reversible interconversion of serine and glycine with tetrahydrofolate (THF) serving as the one-carbon carrier. This reaction serves as the major source of one-carbon groups required for the biosynthesis of purines, thymidylate, methionine, and other important biomolecules. Also exhibits THF-independent aldolase activity toward beta-hydroxyamino acids, producing glycine and aldehydes, via a retro-aldol mechanism.
  Evidence for the pathway: by sequence model

Pathway: tetrahydrofolate interconversion (one-carbon metabolism) in Vibrio cholerae serotype O1 (strain ATCC 39315 / El Tor Inaba N16961).
